EGF signaling pathway (D. melanogaster) ( EGF signaling pathway Diagram )

Organism: Drosophila melanogaster
Source: INOH (Pathway Commons 12) MI0022908; GO: epidermal growth factor receptor signaling pathway (GO:0007173)

PMID: 17092823, 18088582, 16771628

Contains the pathways:
- ERK cascade ( EGF signaling pathway Diagram ) (followed by: )
- Gene expression of Kek by PntP2 ( EGF signaling pathway Diagram ) (followed by: )

Steps, following the curated links (steps without a link are placed after those that make their inputs):

(1) Binding
Equation: Star + Spitz precursor → Spitz precursor:Star {form 1}
Compartment: endoplasmic reticulum
Where:
  Spitz precursor:Star {form 1} = complex of Star, Spitz precursor
PMID: 11672524, 17092823, 12648473, 17114579
Next: step 2

(2) Translocation
Equation: Spitz precursor:Star {form 1} [endoplasmic reticulum] → Spitz precursor:Star {form 2} [Golgi apparatus]
Where:
  Spitz precursor:Star {form 2} = complex of Star, Spitz precursor {cleavage site at 28-29}
PMID: 16123311, 11672524, 17092823, 12648473, 17114579
Next: step 3

(3) Cleavage
Equation: Spitz precursor {cleavage site at 28-29} → Spitz {fragment at 29-234} + Spitz {fragment at 1-28}
Compartment: Golgi apparatus
Enzyme or catalyst: Rhomboid
PMID: 16123311, 11672524, 17092823, 12648473, 17114579
Next: step 4

(4) Translocation
Equation: Spitz {fragment at 29-234} [Golgi apparatus] → Spitz {fragment at 29-234} [extracellular]
PMID: 17092823, 12648473
Next: step 5

(5) Binding
Equation: Spitz {fragment at 29-234} [extracellular] + DER (Egfr) [integral component of plasma membrane] → Spitz:DER [plasma membrane]
Where:
  Spitz:DER = complex of DER (Egfr), Spitz {fragment at 29-234}
PMID: 17092823, 16771628
Next: step 6

(6) Binding
Equation: Spitz:DER + Spitz:DER → Spitz:DER dimer
Compartment: plasma membrane
Where:
  Spitz:DER dimer = complex of Spitz {fragment at 29-234}, DER dimer {form 1}, Spitz {fragment at 29-234}
  DER dimer {form 1} = complex of DER (Egfr), DER (Egfr)
PMID: 17092823, 16771628
Next: step 7

(7) Autophosphorylation
Equation: DER (Egfr) + DER (Egfr) → DER_p (Egfr) {phosphorylated} + DER_p (Egfr) {phosphorylated}
Compartment: integral component of plasma membrane
PMID: 17092823, 16771628
Next: step 8

(8) Binding
Equation: DER dimer {form 2} [integral component of plasma membrane] + Drk:Sos [cytosol] → DER dimer:Drk:Sos [plasma membrane]
Where:
  DER dimer {form 2} = complex of DER_p (Egfr) {phosphorylated}, DER_p (Egfr) {phosphorylated}
  Drk:Sos = complex of Drk, Sos
  DER dimer:Drk:Sos = complex of Drk:Sos, DER dimer {form 2}
PMID: 17092823, 16771628
Next: step 9

(9) Gdp-gtp exchange
Equation: Ras:GDP {form 2} → Ras:GTP {form 2}
Compartment: plasma membrane (internal side of plasma membrane)
Regulated by: Sos [extrinsic component of cytoplasmic side of plasma membrane]
Where:
  Ras:GDP {form 2} = complex of GDP, Ras (Ras85D)
  Ras:GTP {form 2} = complex of GTP, Ras (Ras85D)
PMID: 16771628, 17092823
Next: step 10, step 11

(10) Hydrolysis
Equation: Ras:GTP {form 2} → Ras:GDP {form 2}
Compartment: plasma membrane (internal side of plasma membrane)
Enzyme or catalyst: Ras (Ras85D) [plasma membrane (intrinsic to internal side of plasmamembrane)]
PMID: 17092823
Next: step 9

(11) Binding
Equation: Ras (Ras85D) [plasma membrane (intrinsic to internal side of plasmamembrane)] + Raf_p {phosphorylated at 701} [cytosol] → Ras:GTP:Raf [plasma membrane (internal side of plasma membrane)]
Where:
  Ras:GTP:Raf = complex of Ras:GTP {form 2}, Raf_p:14-3-3 {form 2}
  Raf_p:14-3-3 {form 2} = complex of 14-3-3, Raf_p {phosphorylated at 701}
  14-3-3: any of YWHAZ, YWHAE, YWHAH, YWHAQ, SFN, YWHAB, YWHAG
PMID: 16771628, 17092823
Next: step 12

(12) Activation
Equation: Raf_p {phosphorylated at 701} → Raf_p_act {phosphorylated at 701}
Compartment: extrinsic component of cytoplasmic side of plasma membrane
Regulated by: Ras:GTP {form 2} [plasma membrane (internal side of plasma membrane)]
PMID: 17092823

(13) Binding
Equation: Yan_p (aop) {phosphorylated at 127} + Crm1 (emb) → Yan_p:Crm1
Compartment: nucleus
Where:
  Yan_p:Crm1 = complex of Yan_p (aop) {phosphorylated at 127}, Crm1 (emb)
PMID: 17092823
Next: step 14

(14) Translocation
Equation: Yan_p:Crm1 [nucleus] → Yan_p:Crm1 [cytosol]
PMID: 17092823

(15) Translocation
Equation: Kek (kek1) [cytosol] → Kek (kek1) [integral component of plasma membrane]
PMID: 16771628
Next: step 16

(16) Binding
Equation: DER (Egfr) + Kek (kek1) → DER:Kek
Compartment: integral component of plasma membrane
Where:
  DER:Kek = complex of Kek (kek1), DER (Egfr)
PMID: 10728983, 12648473, 16123311, 16771628

(17) Phosphorylation reaction
Equation: Sprouty (sty) → Sprouty_p (sty) {phosphorylated}
Compartment: cytosol
Enzyme or catalyst: DER dimer {form 2} [integral component of plasma membrane]
PMID: 16771628, 16123311
Next: step 18

(18) Binding
Equation: Sprouty_p (sty) {phosphorylated} [cytosol] + Drk:Sos [extrinsic component of cytoplasmic side of plasma membrane] → Drk:Sos:Sprouty [plasma membrane]
Where:
  Drk:Sos:Sprouty = complex of Sprouty_p (sty) {phosphorylated}, Drk:Sos
PMID: 10728983, 12829736

(19) Translocation
Equation: Argos (aos) [cytosol] → Argos (aos) [extracellular]
PMID: 16123311
Next: step 20

(20) Binding
Equation: Argos (aos) + Spitz → Argos:Spitz
Compartment: extracellular
Where:
  Argos:Spitz = complex of Spitz, Argos (aos)
PMID: 17092823, 16123311, 16771628

(21) Binding
Equation: Mae [chromatin] + Yan (aop) [nucleus] → Yan:Mae [nucleus]
Where:
  Mae = complex of responsive element (IGS_0000028) (DNA), coding region (IMR_0003029) (DNA)
  Yan:Mae = complex of Mae, Yan (aop)
PMID: 17092823, 16123311, 16771628

Genes (sub-pathways included) (16): Dsor1, Egfr, Raf, Ras85D, S, Sos, aop, aos, drk, emb, kek1, pnt, rho, rl, spi, sty
Homo sapiens genes: IGS_0000028, IGS_0000040, IMR_0003029, SFN, YWHAB, YWHAE, YWHAG, YWHAH, YWHAQ, YWHAZ